Potassium voltage-gated channel subfamily A member 10 (gene KCNA10, UniProt Q16322, HMDBP08140, locus 1p13.1); also called Voltage-gated potassium channel subunit Kv1.8

Organism: Homo sapiens
Location: Membrane; Multi-pass membrane protein
General function: Involved in protein binding
Specific function: Mediates voltage-dependent potassium ion permeability of excitable membranes. Assuming opened or closed conformations in response to the voltage difference across the membrane, the protein forms a potassium-selective channel through which potassium ions may pass in accordance with their electrochemical gradient. The channel activity is up-regulated by cAMP
Domains: Ion_trans (PF00520), K_tetra (PF02214)

Associated metabolites
Cyclic AMP

Gene Ontology
Component: cell part; membrane; protein complex; macromolecular complex; ion channel complex; cation channel complex; potassium channel complex; voltage-gated potassium channel complex
Function: binding; transmembrane transporter activity; substrate-specific transmembrane transporter activity; ion transmembrane transporter activity; ion channel activity; cation channel activity; voltage-gated potassium channel activity; potassium channel activity; protein binding; transporter activity
Process: potassium ion transport; monovalent inorganic cation transport; transmembrane transport; establishment of localization; transport; cation transport; ion transport

References
PMID 15489334, PMID 16710414, PMID 16959974, PMID 9177773, PMID 10836990, PMID 12060596, PMID 12444201